# Caprolactam degradation (ec00930)

Organism: Escherichia coli K-12 MG1655
Source: ECMDB

## Reactions of these enzymes among the pathway's metabolites
1. Water + 5-Carboxy-2-pentenoyl-CoA => (3S)-3-Hydroxyadipyl-CoA; enzyme: Probable enoyl-CoA hydratase paaF (paaF)
2. 2-(1,2-Epoxy-1,2-dihydrophenyl)acetyl-CoA <=> 2-Oxepin-2(3H)-ylideneacetyl-CoA; enzyme: Probable enoyl-CoA hydratase paaG (paaG)

## Proteins
Aldehyde reductase Ahr (ahr, b4269, P27250); Aldehyde reductase YahK (yahK, b0325, P75691); Fatty acid oxidation complex subunit alpha (fadB, b3846, P21177); Fatty acid oxidation complex subunit alpha_ (fadJ, b2341, P77399); Probable enoyl-CoA hydratase paaF (paaF, b1393, P76082); Probable enoyl-CoA hydratase paaG (paaG, b1394, P77467)

## Metabolites
(3S)-3-Hydroxyadipyl-CoA; 2-(1,2-Epoxy-1,2-dihydrophenyl)acetyl-CoA; 2-Oxepin-2(3H)-ylideneacetyl-CoA; 3-Oxoadipyl-CoA; 5-Carboxy-2-pentenoyl-CoA; Aldehyde; Hydrogen ion; NADP; NADPH; Water; trans-2,3-Dehydroacyl-CoA